MNXR154581: Alginate secretion AlgE dependent

Reaction: Prealginate KT2440 beta 1 4 linked copolymers of bL guluronic acid 5 units [side 1] = Prealginate KT2440 beta 1 4 linked copolymers of bL guluronic acid 5 units [side 2]
Mass and charge balanced. Transport between compartments.
Compounds:
- Prealginate KT2440 beta 1 4 linked copolymers of bL guluronic acid 5 units (MNXM1094043; biggM:prealginate_G)

The same reaction in each source database:
- BiGG ALGSex5 (Alginate secretion AlgE dependent): Prealginate KT2440   beta 1 4  linked copolymers of  bL guluronic acid 5 units [extracellular] = Prealginate KT2440   beta 1 4  linked copolymers of  bL guluronic acid 5 units [periplasm]
- BiGG EX_prealginate_G_e (Prealginate KT2440 beta 1 4 linked copolymers of b L guluronic acid 5 units exchange): Prealginate KT2440   beta 1 4  linked copolymers of  bL guluronic acid 5 units [model boundary] = Prealginate KT2440   beta 1 4  linked copolymers of  bL guluronic acid 5 units [extracellular]
